Compound: Gossypetin 8-rhamnoside
KEGG compound C10050

## Properties
* Formula: C21H20O12
* Exact mass: 464.0955
* Mol weight: 464.37

## Classification
* Lipids > PK  Polyketides > PK12 Flavonoids > PK1211 Flavones and Flavonols
* Phytochemical compounds > Flavonoids > Flavonoids > Flavonols
* Glycosides > O-glycosides > Flavonoid glycosides > Flavones and flavonols

## Cross-references
* CAS: 94516-28-6
* PubChem: 12236
* ChEBI: 28086
* LIPIDMAPS: LMPK12113194
* KNApSAcK: C00001046
* NIKKAJI: J2.771.635K
